Formaldehyde degradation in Rhizobium meliloti (strain 1021) (Ensifer meliloti) (Sinorhizobium meliloti)

Class: One-carbon metabolism

Sub-pathway: formate from formaldehyde (glutathione route)
Step 1 of 3: Glutathione-dependent formaldehyde-activating enzyme, gene gfa (RB0186), UniProt Q92WX6, EC 4.4.1.22
  S-(hydroxymethyl)glutathione = glutathione + formaldehyde [RHEA:22488]
  Cofactors: Zn(2+)
  Function: Catalyzes the condensation of formaldehyde and glutathione to S-hydroxymethylglutathione.
